Single-pass type II membrane protein
Organism: Homo sapiens
Source: UniProt location, features

Members (425):
1. A3GALT2, A4GALT, A4GNT, AADAC, AADACL4, ABHD1, ABHD13, ABHD14A, ABHD2, ABHD3, ABHD6, ABO, ANPEP, AOC2, AOC3, APMAP, ASAH2, ASGR1, ASGR2, ASPH, ASPHD1, ASPHD2, ATF6, ATF6B, ATP1B1, ATP1B2, ATP1B3, ATP1B4, ATP4B, B3GALNT1, B3GALNT2, B3GALT1, B3GALT2, B3GALT4, B3GALT5, B3GALT6, B3GALT9, B3GAT1, B3GAT2, B3GAT3, B3GLCT, B3GNT2, B3GNT3, B3GNT4, B3GNT5, B3GNT6, B3GNT7, B3GNT8, B3GNT9, B4GALNT1
2. B4GALNT2, B4GALNT3, B4GALNT4, B4GALT1, B4GALT2, B4GALT3, B4GALT4, B4GALT5, B4GALT6, B4GALT7, B4GAT1, BPNT2, BST2, BTNL2, C1GALT1, C1GALT1C1, C1GALT1C1L, C6orf89, CANT1, CCPG1, CD207, CD209, CD38, CD40LG, CD69, CD70, CD72, CD74, CEMIP2, CHPF, CHPF2, CHST1, CHST10, CHST11, CHST12, CHST13, CHST14, CHST15, CHST2, CHST3, CHST4, CHST5, CHST6, CHST7, CHST8, CHST9, CHSY1, CHSY3, CKAP4, CLEC10A
3. CLEC12A, CLEC12B, CLEC17A, CLEC1A, CLEC1B, CLEC2A, CLEC2B, CLEC2D, CLEC4C, CLEC4D, CLEC4E, CLEC4F, CLEC4G, CLEC4M, CLEC5A, CLEC6A, CLEC7A, CLEC9A, CLECL1P, CLN5, COL13A1, COL17A1, COL25A1, COLEC12, COMTD1, CORIN, CREB3, CREB3L1, CREB3L2, CREB3L3, CREB3L4, CSGALNACT1, CSGALNACT2, CT83, CYP4Z1, CYP4Z2P, DBH, DHRS7B, DIO3, DIPK1A, DIPK1B, DIPK1C, DPP10, DPP6, DYSF, ECE1, ECE2, ECEL1, EDA, EDEM1
4. ENPEP, ENPP1, ENPP3, ENTPD6, EPHX4, ERAP1, ERAP2, ERLIN1, ERLIN2, EXT1, EXT2, EXTL1, EXTL2, EXTL3, FAM20B, FAM20C, FAM234A, FAP, FASLG, FCER2, FIBCD1, FICD, FKRP, FKTN, FOLH1, FREY1, FUT1, FUT10, FUT11, FUT2, FUT3, FUT4, FUT5, FUT6, FUT7, FUT8, FUT9, GAL3ST1, GAL3ST2, GAL3ST3, GAL3ST4, GALNT1, GALNT10, GALNT11, GALNT12, GALNT13, GALNT14, GALNT15, GALNT16, GALNT17
5. GALNT18, GALNT2, GALNT3, GALNT4, GALNT5, GALNT6, GALNT7, GALNT8, GALNT9, GALNTL5, GALNTL6, GASK1B, GBGT1, GCNT1, GCNT2, GCNT3, GCNT4, GCNT7, GGT1, GGT3P, GGT5, GGT6, GGT7, GGTA1, GLCE, GLDN, GLT6D1, GLT8D1, GLT8D2, GNPTAB, GOLIM4, GOLM1, GOLM2, GXYLT1, GXYLT2, HPN, HS2ST1, HS3ST2, HS3ST3A1, HS3ST3B1, HS3ST4, HS3ST5, HS3ST6, HS6ST1, HS6ST2, HS6ST3, HSD11B1, HSD17B2, IER3, IFITM2
6. IFITM3, ITM2A, ITM2B, ITM2C, KEL, KLRB1, KLRC1, KLRC2, KLRC3, KLRC4, KLRD1, KLRF1, KLRF2, KLRG1, KLRK1, KTN1, LARGE1, LARGE2, LFNG, LNPEP, LPCAT1, LPCAT2, LRRC59, LTB, LVRN, MAN1A1, MAN1A2, MAN1B1, MAN1C1, MAN2A1, MAN2A2, MANEA, MANEAL, MARCO, MCEMP1, MFNG, MFRP, MGAM, MGAT1, MGAT2, MGAT3, MGAT4A, MGAT4B, MGAT4C, MGAT4D, MGAT5, MGAT5B, MME, MMEL1, MMP23B
7. MOGS, MSR1, MTARC1, MYOF, MYORG, NAALAD2, NAALADL1, NAALADL2, NAT8, NAT8B, NCEH1, NDST1, NDST2, NDST3, NDST4, NFE2L1, NPTXR, NSG1, NSG2, OGFOD3, OLR1, OTOF, P4HTM, PEX26, PHEX, PLD3, PLD4, PLSCR1, PLSCR2, PLSCR3, PLSCR4, PLVAP, PNPLA3, POMGNT1, POMGNT2, POMK, PRRT1, PXYLP1, RDH11, RFNG, RXYLT1, SCARA3, SCARA5, SEC11A, SEC11B, SEC11C, SERPINA9, SGCB, SGCD, SGCG
8. SGCZ, SI, SLC3A1, SLC3A2, SMIM1, SMIM23, SPACA3, SPCS3, ST14, ST3GAL1, ST3GAL2, ST3GAL3, ST3GAL4, ST3GAL5, ST3GAL6, ST6GAL1, ST6GAL2, ST6GALNAC1, ST6GALNAC2, ST6GALNAC3, ST6GALNAC4, ST6GALNAC5, ST6GALNAC6, ST8SIA1, ST8SIA2, ST8SIA3, ST8SIA4, ST8SIA5, ST8SIA6, SUN1, SUN2, SYNDIG1, TFR2, TFRC, TMEM106B, TMEM98, TMPO, TMPRSS11A, TMPRSS11B, TMPRSS11D, TMPRSS11E, TMPRSS11F, TMPRSS13, TMPRSS15, TMPRSS2, TMPRSS3, TMPRSS4, TMPRSS5, TMPRSS6, TMPRSS7
9. TMPRSS9, TNF, TNFSF10, TNFSF11, TNFSF12, TNFSF13B, TNFSF14, TNFSF15, TNFSF18, TNFSF4, TNFSF8, TNFSF9, TNMD, TPST1, TPST2, TRDN, TRHDE, UQCC6, UST, UXS1, WSCD1, WSCD2, XXYLT1, XYLT1, XYLT2